Valine, Leucine, and Isoleucine Metabolism in Escherichia coli str. K-12 substr. W3110
Subsystem of iY75_1357, a genome-scale metabolic model of Escherichia coli str. K-12 substr. W3110. It holds 16 reactions and 15 genes.

reaction | equation | compartment | EC | gene rule | PMID
KARA1: Ketol-acid reductoisomerase (2,3-dihydroxy-3-methylbutanoate) | (R)-2,3-Dihydroxy-3-methylbutanoate + NADP+ ⇌ (S)-2-Acetolactate + H+ + NADPH | cytosol | 1.1.1.86, 1.1.1.383 | Y7U_RS18190 | -
IPMD: 3-isopropylmalate dehydrogenase | 3-Carboxy-2-hydroxy-4-methylpentanoate + NAD+ → 3-Carboxy-4-methyl-2-oxopentanoate + H+ + NADH | cytosol | 1.1.1.85 | Y7U_RS00375 | -
OMCDC: 2-Oxo-4-methyl-3-carboxypentanoate decarboxylation | 3-Carboxy-4-methyl-2-oxopentanoate + H+ → 4-Methyl-2-oxopentanoate + CO2 | cytosol | 1.1.1.85 | none (spontaneous) | -
LEUTAi: Leucine transaminase (irreversible) | 4-Methyl-2-oxopentanoate + L-Glutamate → 2-Oxoglutarate + L-Leucine | cytosol | 2.6.1.42, 2.6.1.6, 2.6.1.67 | Y7U_RS18210 or Y7U_RS21075 | -
ILETA: Isoleucine transaminase | 2-Oxoglutarate + L-Isoleucine ⇌ (S)-3-Methyl-2-oxopentanoate + L-Glutamate | cytosol | 2.6.1.42 | Y7U_RS18210 | -
VALTA: Valine transaminase | 2-Oxoglutarate + L-Valine ⇌ 3-Methyl-2-oxobutanoate + L-Glutamate | cytosol | 2.6.1.42, 2.6.1.6 | Y7U_RS18210 | -
IPPS: 2-isopropylmalate synthase | 3-Methyl-2-oxobutanoate + Acetyl-CoA + H2O → 3-Carboxy-3-hydroxy-4-methylpentanoate + CoA + H+ | cytosol | 2.3.3.13 | Y7U_RS00380 | -
IPPMIb: 2-isopropylmalate hydratase | 2-Isopropylmaleate + H2O ⇌ 3-Carboxy-3-hydroxy-4-methylpentanoate | cytosol | 4.2.1.33 | leuD [Y7U_RS00365] and Y7U_RS00370 | -
VPAMTr_copy1: Valine-pyruvate aminotransferase | 3-Methyl-2-oxobutanoate + L-Alanine ⇌ Pyruvate + L-Valine | cytosol | 2.6.1.66 | avtA [Y7U_RS19275] | -
ACLS: Acetolactate synthase | H+ + 2 Pyruvate → (S)-2-Acetolactate + CO2 | cytosol | 2.2.1.6 | (Y7U_RS18750 and Y7U_RS18745) or (Y7U_RS00395 and ilvH [Y7U_RS00400]) | -
ACHBS: 2-aceto-2-hydroxybutanoate synthase | 2-Oxobutanoate + H+ + Pyruvate → (S)-2-Aceto-2-hydroxybutanoate + CO2 | cytosol | 2.2.1.6 | (Y7U_RS18750 and Y7U_RS18745) or (Y7U_RS00395 and ilvH [Y7U_RS00400]) | -
KARA2: Ketol-acid reductoisomerase (2-Acetolactate) | (S)-2-Aceto-2-hydroxybutanoate + H+ + NADPH ⇌ (R)-2,3-Dihydroxy-3-methylpentanoate + NADP+ | cytosol | 1.1.1.86 | Y7U_RS18190 | -
DHAD2: Dihydroxy-acid dehydratase (2,3-dihydroxy-3-methylpentanoate) | (R)-2,3-Dihydroxy-3-methylpentanoate → (S)-3-Methyl-2-oxopentanoate + H2O | cytosol | 4.2.1.9 | Y7U_RS18205 | -
IPPMIa: 3-isopropylmalate dehydratase | 3-Carboxy-2-hydroxy-4-methylpentanoate ⇌ 2-Isopropylmaleate + H2O | cytosol | 4.2.1.33 | leuD [Y7U_RS00365] and Y7U_RS00370 | -
THRD_L: L-threonine deaminase | L-Threonine → 2-Oxobutanoate + Ammonium | cytosol | 4.3.1.19 | Y7U_RS16165 or Y7U_RS18200 | -
DHAD1: Dihydroxy-acid dehydratase (2,3-dihydroxy-3-methylbutanoate) | (R)-2,3-Dihydroxy-3-methylbutanoate → 3-Methyl-2-oxobutanoate + H2O | cytosol | 4.2.1.9 | Y7U_RS18205 | -